Text mining of the figure suggests these Homo sapiens genes: LRP6, LRP5, CTNNB1, AXIN2, AXIN1, GSK3B, APC, ZNRF3, RNF43, LGR5, LGR6

Caption: Wnt/β-catenin signaling pathway in ovarian cancer. Abbreviations: APC—adenomatosis polyposis coli; CKIα—casein kinase 1α; CSC—cancer stem cell; EMT—epithelial-to-mesenchymal transition; GSK-3β—glycogen synthase kinase 3β; LGR5/6—leucine-rich repeat-containing G-protein coupled receptors 5/6; LRP5/6—low-density-lipoprotein-related proteins 5/6; RNF43/ZNRF3—RING finger protein 43/Zinc/Ring finger protein 3; RSPO—R-spondin; TCF/LEF-T—cell factor/lymphoid enhancer-binding factor proteins; Wnt—An acronym standing for homologous wingless (wg) and Int-1 (created with BioRender.com).
Paper: Ovarian Cancer and Cancer Stem Cells—Cellular and Molecular Characteristics, Signaling Pathways, and Usefulness as a Diagnostic Tool in Medicine and Oncology. Andrzej Nowicki, et al. Cancers (Basel). 2021 Aug;13(16):4178. PMC8394875, F3
Pathway figure: Ovarian Cancer and Cancer Stem Cells—Cellular and Molecular Characteristics, Signaling Pathways, and Usefulness as a Diagnostic Tool in Medicine and Oncology
